mmu-miR-496a-3p
Mus musculus, miRTarBase

Content: experimentally tested microRNA to target interactions; genes are those of the organism named

Weak evidence from HITS-CLIP, PMID 19536157 (1):
Selenot

Weak evidence from HITS-CLIP, PMID 23142080 (3):
5730507C01Rik Ipo9 Tbc1d8b

Weak evidence from HITS-CLIP, PMID 25083871 (3):
Pkia, Tspoap1, Lair1
